Reaction: a reduced two electron carrier (MNXM36) + deoxyflexixanthin (MNXM49083) + O2 (MNXM735438) = flexixanthin (MNXM818741) + Acceptor (MNXM8975) + H2O (WATER)
Not balanced or not checked.
Compounds:
- a reduced two electron carrier (MNXM36; metacycM:Donor-H2), H4*, charge 0, SMILES [H][*]([H])([H])[H]
- deoxyflexixanthin (MNXM49083; metacycM:CPD-20674), C40H54O2, charge 0, SMILES CC1=C(/C=C/C(C)=C/C=C/C(C)=C/C=C/C=C(C)/C=C/C=C(C)/C=C/C=C(C)/C=C/CC(C)(C)O)C(C)(C)CCC1=O
- O2 (MNXM735438; chebi:15379), O2, charge 0, SMILES O=O
- flexixanthin (MNXM818741; metacycM:CPD-20677), C40H54O3, charge 0, SMILES CC1=C(/C=C/C(C)=C/C=C/C(C)=C/C=C/C=C(C)/C=C/C=C(C)/C=C/C=C(C)/C=C/CC(C)(C)O)C(C)(C)CC(O)C1=O
- Acceptor (MNXM8975; keggC:C00028)
- H2O (WATER; mnx:WATER), H2O, charge 0, SMILES [H]O[H]

The same reaction in each source database:
- MetaCyc: deoxyflexixanthin + a reduced two electron carrier + dioxygen => flexixanthin + an oxidized electron carrier + H2O
- ModelSEED: O2 + Donor-H2 + deoxyflexixanthin = H2O + Acceptor + flexixanthin

Names: beta-carotene 3-hydroxylase
EC numbers: 1.14.15.24 (beta-carotene 3-hydroxylase)
Source identifiers: MetaCyc RXN-19183, ModelSEED rxn45889
MetaNetX MNXR186562
